MNXR123403: CTP:formate 2'-oxidoreductase

Reaction: CTP (MNXM1103718) + H(+) (MNXM1) + formate (MNXM39) = CO2 (MNXM13) + dCTP (MNXM360) + H2O (WATER)
Mass and charge balanced.
Compounds:
- CTP (MNXM1103718; chebi:37563), C9H12N3O14P3, charge -4, SMILES NC1=NC(=O)N([C@@H]2O[C@H](COP(=O)([O-])OP(=O)([O-])OP(=O)([O-])[O-])[C@@H](O)[C@H]2O)C=C1
- H(+) (MNXM1; mnx:PROTON), H, charge 1, SMILES [H+]
- formate (MNXM39; chebi:15740), CHO2, charge -1, SMILES [H]C(=O)[O-]
- CO2 (MNXM13; chebi:16526), CO2, charge 0, SMILES O=C=O
- dCTP (MNXM360; chebi:61481), C9H12N3O13P3, charge -4, SMILES NC1=NC(=O)N([C@H]2C[C@H](O)[C@@H](COP(=O)([O-])OP(=O)([O-])OP(=O)([O-])[O-])O2)C=C1
- H2O (WATER; mnx:WATER), H2O, charge 0, SMILES [H]O[H]
EC numbers: 1.1.98.6 (ribonucleoside-triphosphate reductase (formate))

The same reaction in each source database:
- KEGG R11636 (CTP:formate 2'-oxidoreductase): CTP + Formate <=> dCTP + CO2 + H2O
- MetaCyc RXN0-723: formate + CTP + H+ => dCTP + CO2 + H2O
- Rhea 51620: CTP + formate + H(+) = dCTP + CO2 + H2O
